Curated chemical-gene interactions, Comparative Toxicogenomics Database
Organism: Rattus norvegicus

Interactions in context:
- [the compound results in decreased activity of ALDH2 protein] which results in increased abundance of Tetrahydropapaveroline (PMID 20729865)
- [[the compound results in decreased activity of ALDH2 protein] which results in increased abundance of Tetrahydropapaveroline] inhibits the reaction [Cocaine results in increased abundance of and results in increased secretion of Dopamine] (PMID 20729865)

Compound: CVT-10216 (MeSH C550386)
